Organism: Klebsiella pneumoniae

Sub-pathway: D-xylulose 5-phosphate from L-arabinose (bacterial route)
Step 1 of 3: L-arabinose isomerase, gene araA, UniProt Q48433, EC 5.3.1.4
  beta-L-arabinopyranose = L-ribulose [RHEA:14821]
  Function: Catalyzes the conversion of L-arabinose to L-ribulose.

Pathway: L-arabinose degradation via L-ribulose (carbohydrate degradation) in Klebsiella pneumoniae.
